Organism: Homo sapiens
Source: CORUM
Cell line: HEK 293T cells
Purification: anti bait coimmunoprecipitation
Reference: PMID 9892651

Subunits (3):
- DLG4 (discs large MAGUK scaffold protein 4): Disks large homolog 4
- FYN (FYN proto-oncogene, Src family tyrosine kinase): Tyrosine-protein kinase Fyn
- GRIN2A (glutamate ionotropic receptor NMDA type subunit 2A): Glutamate receptor ionotropic, NMDA 2A

Complex: DLG4-FYN-GRIN2A complex
NR2A was coimmunoprecipitated with Fyn only in the presence of PSD-95. So it was shown that PSD-95 induced formation of a ternary complex of NR2A, PSD-95, and Fyn.
Synonyms: PSD95-FYN-NR2A complex
Functions: plasma membrane; signaling
Drugs: Both memantine and ketamine inhibit NMDARs by occupying the NMDAR's ion channel and occluding current flow. Both drugs are open channel blockers: when the channel is closed, the drugs have little or no ability to enter an unblocked channel or to unbind after blocking the channel. Both drugs exhibit voltage dependence, entering the channel more quickly, leaving the channel more slowly, and inhibiting more effectively as a cell's membrane potential is hyperpolarized (PMID: 25462293).
